Candidate Homo sapiens genes, from OCR of the figure and alias matching: MST1, SAV1, YAP1, GLI1, PTCH1, CCND1, CCNE1, LATS1, LATS2, BMI1

Caption: The Hippo signaling pathway and potential RNAi targets. MST, Macrophage stimulating; SAV1, Salvador homologue 1; LATS, Large tumor suppresser kinase; MOB1, MOB domain kinase activator 1; YAP1, Yes-associated protein 1; TAZ, WW domain containing transcription regulator 1; TEAD, TEA domain.
Paper: Nanoparticle-Based RNAi Therapeutics Targeting Cancer Stem Cells: Update and Prospective. Yongquan Tang, et al. Pharmaceutics. 2021 Dec;13(12):2116. PMC8708448, F3
Pathway figure: Nanoparticle-Based RNAi Therapeutics Targeting Cancer Stem Cells: Update and Prospective
